Relations of Homo sapiens RPL30 in Comparative Toxicogenomics Database, through Pathway Commons
Gene-to-gene relations here were derived automatically, often by joining two papers through a shared chemical. They need not mean that one gene acts on the other.

RPL30 has its expression controlled by FGF2 [PMID 37664457]; NAT10 [PMID 35877022].
RPL30 has its state changed by AQP7 [PMID 11972053, 32406909]; AQP9 [PMID 11972053, 19341753, 32406909]; AS3MT [PMID 28537708, 32406909]; CTSL [PMID 23968587, 32406909]; GSTO1 [PMID 16930657, 32406909]; OGA; PNP [PMID 12928150, 19248796, 32406909]; SLCO1B1 [PMID 16479312, 32406909].
RPL30 is affected by (+)-catechin [PMID 24763279]; 2,4,6-tribromophenol [PMID 31675489]; 2,4-dibromophenyl 2,4,6-tribromophenyl ether [PMID 31675489]; 2-amino-14,16-dimethyloctadecan-3-ol [PMID 32044396]; 4,4'-sulfonyldiphenol [PMID 34186270]; Arsenic [PMID 25304211]; Arsenic Trioxide [PMID 25419056]; Bisphenol B [PMID 34186270]; FR900359 [PMID 37730182]; Lactic Acid [PMID 30851411]; N(alpha)-methyl-L-tryptophan [PMID 31054353]; all-trans-retinoic acid [PMID 23724009]; aristolochic acid A [PMID 33212167]; arsenite(3-) [PMID 32406909]; benzatropine [PMID 34122009]; benzo[a]pyrene [PMID 27901495]; beryllium sulfate [PMID 16314022]; bisphenol A [PMID 21786754, 30903817, 31601247, 31675489, 34186270, 37567409]; cannabidiol [PMID 34122009]; chloropicrin [PMID 26352163]; clozapine [PMID 34122009]; coumarin [PMID 35688186]; cyclosporin A [PMID 20106945]; dicrotophos [PMID 28302478]; disodium selenite [PMID 18175754].
RPL30 is affected by enzyme inhibitor [PMID 23301498]; haloperidol [PMID 34122009]; ivermectin [PMID 32959892]; ribonucleotide; sodium arsenite [PMID 30528433]; testosterone enanthate [PMID 17440010]; valproic acid [PMID 25979313].
RPL30 is in a complex with G3BP1.